ARSH: pathway-derived functional interactions
Reactome functional interaction network. Organism: Homo sapiens.

ARSH is functionally linked, without direction, to [catalysis, inhibition] SUMF1.
ARSH is inhibited by (-) [inhibition] SUMF2.